One subsystem of Haecon_GEMv05, a genome-scale metabolic model of Haemonchus contortus: 7 reactions and 4 genes.

1. Itaconate:CoA ligase (GDP-forming), EC 6.2.1.5
   CoA + GTP + itaconate <-> GDP + itaconyl-CoA + Pi  (mitochondria)
   Genes: (V3C99_007948 and V3C99_009232) or (V3C99_007948 and V3C99_010971)

2. Itaconate:CoA ligase (ADP-forming), EC 6.2.1.5
   ADP + itaconyl-CoA + Pi <-> ATP + CoA + itaconate  (mitochondria)
   Genes: (V3C99_007948 and V3C99_009232) or (V3C99_007948 and V3C99_010971)

3. (3S)-citramalyl-CoA hydro-lyase (itaconyl-CoA-forming), EC 4.2.1.56
   H2O + itaconyl-CoA -> (3S)-citramalyl-CoA  (mitochondria)
   Genes: V3C99_008624
   Evidence: PMID 29056341

4. MAR08665, EC 4.2.1.56
   (3S)-citramalyl-CoA <-> H2O + mesaconyl-CoA  (mitochondria)

5. MAR08667, EC 6.2.1.5
   ADP + mesaconyl-CoA + Pi <-> ATP + CoA + mesaconate  (mitochondria)
   Genes: (V3C99_007948 and V3C99_009232) or (V3C99_007948 and V3C99_010971)

6. MAR08668, EC 6.2.1.5
   CoA + GTP + mesaconate <-> GDP + mesaconyl-CoA + Pi  (mitochondria)
   Genes: (V3C99_007948 and V3C99_009232) or (V3C99_007948 and V3C99_010971)

7. MAR08669
   H2O + mesaconyl-CoA -> acetyl-CoA + pyruvate  (mitochondria)

Genes: V3C99_007948, V3C99_009232, V3C99_010971, V3C99_008624

Subsystem: C5-branched dibasic acid metabolism